EC 3.4.15.1: peptidyl-dipeptidase A (BRENDA) (part 4 of 18)
Reaction: release of a C-terminal dipeptide, oligopeptide-/-Xaa-Yaa, when Xaa is not Pro, and Yaa is neither Asp nor Glu. Thus, conversion of angiotensin I to angiotensin II, with increase in vasoconstrictor activity, but no action on angiotensin II
Inhibitors (-) in Homo sapiens: Teprotide (from snake venom peptides) [Erdoes 2010]; isoflavones from soymilk may have inhibitory potency to affect ACE [Yeo 2010]; soymilk protein proteolytic peptides (generated by proteolytic action of Lactobacilli and Bifidobacterium, which is increased in presence of fructooligosaccharides. The peptides show inhibitory activity to ACE, with IC50 values of 0.02 to 0.17 mg/ml, and antihypertensive effect in vivo, overview) [Yeo 2010]; inhibition of angiotensin-converting enzyme, or angiotensin II receptor blockage, slows down the progression of renal disease and provide a renal-protective effect. Therefore, they are used in therapy of type 2 diabetes, the main cause of end-stage renal disease in Europe and the United States, antagonizing the diabetic nephropathy progresses, overview [Adarkwah 2010]; Ala-Phe [Guang 2009b]; Ala-Pro-Gly-Ala-Gly-Val-Tyr [Guang 2009b]; Ala-Trp-Pro-Phe [Guang 2009b]; Ala-Tyr [Guang 2009b]; Asn-Phe [Guang 2009b]; Asn-Trp-Gly-Pro-Leu-Val [Guang 2009b]; Asn-Tyr [Guang 2009b]; Asp-Gly [Guang 2009b]; Asp-Ile-Gly-Tyr-Tyr [Guang 2009b]; Asp-Leu-Pro [Guang 2009b]; Asp-Tyr-Val-Gly-Asn [Guang 2009b]; Gly-Glu-Pro [Guang 2009b]; Gly-Gly-Val-Ile-Pro-Asn [Guang 2009b]; Gly-Pro-Pro [Guang 2009b]; Gly-Tyr [Guang 2009b]; His-His-Leu [Guang 2009b]; Ile-Ala [Guang 2009b]; Ile-Ala-Tyr-Lys-Pro-Ala-Gly [Guang 2009b]; Ile-Asn-Ser-Gln [Guang 2009b]; Ile-Phe-Leu [Guang 2009b]; Ile-Pro-Pro-Gly-Val-Pro-Tyr [Guang 2009b]; Ile-Pro-Pro-Gly-Val-Pro-Tyr-Trp-Thr [Guang 2009b]; Ile-Thr-Phe [Guang 2009b]; Ile-Tyr [Guang 2009b, Nogata 2009, Darewicz 2014]; Ile-Tyr-Leu-Leu [Guang 2009b]; Ile-Val-Tyr [Guang 2009b, Darewicz 2014]; Leu-Ala-Ile-pro-Val-Asn-Lys-Pro [Guang 2009b]; Leu-Arg-Ile-Pro-Val-Ala [Guang 2009b]; Leu-Gly-Ile [Guang 2009b]; Leu-Phe [Guang 2009b]; Leu-Tyr [Guang 2009b]; Lys-Asp-Tyr-Arg-Leu [Guang 2009b]; Lys-Leu-Pro-Arg-Gly-Thr-Leu-Phe [Guang 2009b]; Met-Arg-Trp [Guang 2009b]; Met-Arg-Trp-Arg-Asp [Guang 2009b]; mass spectrometric and structural analysis, and production and purification of plant food-derived ACE inhibitory peptides, bioactivities, overview [Guang 2009b]; Phe-Phe-Leu [Guang 2009b]; Phe-Tyr [Guang 2009b]; Phe-Val-Asn-Pro-Gln-Ala-Gly-Ser [Guang 2009b]; Pro-Asn-Asn-Lys-Pro-Phe-Gln [Guang 2009b]; Pro-Ser-Tyr [Guang 2009b]; Ser-Phe [Guang 2009b]; Ser-Trp-Ser-Phe [Guang 2009b]; Ser-Tyr [Guang 2009b]; Thr-Ala-Pro-Tyr [Guang 2009b]; Thr-Gln-Val-Tyr [Guang 2009b]; Thr-Phe [Guang 2009b, Nogata 2009]; Thr-Tyr-Leu-Gly-Ser [Guang 2009b]
Inhibitors (-) in Homo sapiens: Thr-Val-Pro-Tyr [Guang 2009b]; Thr-Val-Val-Pro-Gly [Guang 2009b]; Trp-Leu [Guang 2009b]; Trp-Val-Pro-Ser-Val-Tyr [Guang 2009b]; Tyr-Gln-Tyr [Guang 2009b]; Tyr-Leu [Guang 2009b]; Tyr-Leu-Ala-Gly-Asn-Gln [Guang 2009b]; Tyr-Pro-Lys [Guang 2009b]; Tyr-Tyr-Ala-Pro-Phe [Guang 2009b]; Tyr-Tyr-Ala-Pro-Phe-Asp-Gly-Ile-Leu [Guang 2009b]; Tyr-Val-Val-Phe-Lys [Guang 2009b]; Val-Ile-Glu-Lys-Tyr-Pro [Guang 2009b]; Val-Leu-Ile-Val-Pro [Guang 2009b]; Val-Lys [Guang 2009b]; Val-Met-Asp-Lys-Pro-Gln-Gly [Guang 2009b]; Val-Phe [Guang 2009b]; Val-Phe-Pro-Tyr [Guang 2009b]; Val-Thr-Pro-Ala-Leu-Arg [Guang 2009b]; angiotensin I converting enzyme inhibitory peptides (from wheat milling byproducts by proteolysis through aspartic proteases, optimally produced at pH 3.2. Milled whole grain, bran, shorts, and red dog acquire ACE inhibitory activity though water soaking treatment, preparation of shorts exhibits the strongest inhibitory activity with an IC50 value of 0.08 mg/ml, overview) [Nogata 2009]; Ile-Gln-Pro [Nogata 2009]; Leu-Arg-Pro [Nogata 2009]; Leu-Gln-Pro [Nogata 2009]; DQVFPMNPPK [Escudero 2010]; FDKPVSPL [Escudero 2010]; ITTNPY [Escudero 2010]; KAPVA (a peptide derived from muscle titin) [Escudero 2010]; LFDKPVSPL [Escudero 2010]; MLGQTPT [Escudero 2010]; generation of angiotensin I-converting enzyme inhibitory, ACEI, peptides after gastrointestinal digestion of pork meat by the action of pepsin and pancreatin at simulated gut conditions, analysis by nanoLC-ESI-MS/MS and MALDI-TOF/TOF mass spectrometry, and peptide sequencing, overview [Escudero 2010]; MYPGIA [Escudero 2010]; PTPVP (a peptide derived from muscle titin) [Escudero 2010]; RVAPEEHPT [Escudero 2010]; VAPEEHPT [Escudero 2010]; VIPEL [Escudero 2010]; Ala-Gly-Ser [Balti 2010]; Ala-Gly-Ser-Pro [Balti 2010]; Ala-Gly-Ser-Ser [Balti 2010]; Ala-His-Ser-Tyr (a noncompetitive inhibitor, the peptide is resistant to further degenration by pepsin, trypsin, and chymotrypsin) [Balti 2010]; Ala-Val-Val [Balti 2010]; angiotensin I-converting enzyme inhibitory peptides (i.e. ACE-Is, from enzymatic hydrolysates of cuttlefish, Sepia officinalis, muscle proteins, generated by the crude enzyme from Bacillus mojavensis A21, show 87.11% inhibition at 2 mg/ml, mass spectrometric analysis, overview) [Balti 2010]; Asp-Phe-Gly [Balti 2010]; Gly-Asp-Ala-Pro [Balti 2010]; Gly-His-Gly [Balti 2010]; Gly-Val-His-His-Ala [Balti 2010]; Ile-Ala-Val [Balti 2010]; Phe-Gly-Gly [Balti 2010]; generation of ACE inhibitory peptides from flaxseed protein, molecular weights and inhibitory potencies of fractions, overview [Udenigwe 2010]
Inhibitors (-) in Homo sapiens: benzapril [Wang 2010]; cilazapril [Wang 2010]; imidapril [Wang 2010]; quantitative retention-activity relationship models of ACE inhibitors using biopartitioning micellar chromatography, method evaluation, overview [Wang 2010]; quinapril [Wang 2010]; spirapril [Wang 2010]; zofenpril [Wang 2010]; treatment with ACE inhibitors can induce chronic cough in many patients [Kim 2009a]; (2S)-2-((3-[hydroxyl(2-phenyl-(1R)-1([(benzyloxy)carbonyl]amino)ethyl)phosphinyl]-(2R)-2-[(3-phenylisoxazol-5-yl)methyl]-1-oxopropyl)amino)-3-phenyl propanoic acid [Jullien 2010]; (2S)-2-((3-[hydroxyl(2-phenyl-(1R)-1-([(benzyloxy)carbonyl]-amino)ethyl)phosphinyl]-(2R)-2-[(3-phenylisoxazol-5-yl)methyl]-1-oxopropyl)amino) 1H-Indole-3-propanoic acid [Jullien 2010]; (2S)-2-((3-[hydroxyl(2-phenyl-(1R)-1-([(benzyloxy)carbonyl]-amino)ethyl)phosphinyl]-(2R)-2-[(3-phenylisoxazol-5-yl)methyl]-1-oxopropyl)amino)-3-(4-hydroxy-phenyl) propanoic acid [Jullien 2010]; (2S)-2-((3-[hydroxyl(2-phenyl-(1R)-1-([(benzyloxy)carbonyl]-amino)ethyl)phosphinyl]-(2S)-2-[(3-phenylisoxazol-5-yl)methyl]-1-oxopropyl)amino) 1H-indole-3-propanoic acid [Jullien 2010]; (2S)-2-((3-[hydroxyl(2-phenyl-(1R)-1-([(benzyloxy)carbonyl]-amino)ethyl)phosphinyl]-(2S)-2-[(3-phenylisoxazol-5-yl)methyl]-1-oxopropyl)amino)-3-(4-hydroxy-phenyl) propanoic acid [Jullien 2010]; (2S)-2-([3-(1,1'-biphenyl)-2-([hydroxyl(2-phenyl-(1R)-1-([(benzyloxy)carbonyl]amino)ethyl)phosphinyl]methyl)-1-oxopropyl]-amino) 1H-indole-3-propanoic acid [Jullien 2010]; (2S)-2-([3-(3'-[1,1'-biphenyl]-4''-yl-4',5'-dihydro-5'-isoxazolyl)-2-([hydroxyl(2-phenyl-(1R)-1-([(benzyloxy)carbonyl]amino)ethyl)-phosphinyl]methyl)-1-oxopropyl]amino) 1H-indole-3-propanoic acid [Jullien 2010]; CGS-35066 [Jullien 2010]; N-(3-{[(1R)-1-{[(benzyloxy)carbonyl]amino}-2-phenylethyl](hydroxy)phosphoryl}-2-{[3-(biphenyl-4-yl)-4,5-dihydro-1,2-oxazol-5-yl]methyl}propanoyl)-L-tryptophan [Jullien 2010]; N-[3-{[(1R)-1-{[(benzyloxy)carbonyl]amino}-2-phenylethyl](hydroxy)phosphoryl}-2-(biphenyl-4-ylmethyl)propanoyl]-L-tryptophan [Jullien 2010]; N-{(2R)-3-{[(1R)-1-{[(benzyloxy)carbonyl]amino}-2-phenylethyl](hydroxy)phosphoryl}-2-[(3-phenyl-1,2-oxazol-5-yl)methyl]propanoyl}-L-tyrosine [Jullien 2010]; N-{(2S)-3-{[(1R)-1-{[(benzyloxy)carbonyl]amino}-2-phenylethyl](hydroxy)phosphoryl}-2-[(3-phenyl-1,2-oxazol-5-yl)methyl]propanoyl}-L-tryptophan [Jullien 2010]; omapatrilat [Jullien 2010]; phosphoramidon [Jullien 2010]; SCH 54470 [Jullien 2010]; alcacepril (synthetic ACE inhibitor and antihypertensive drug) [Wijesekara 2010]
Inhibitors (-) in Homo sapiens: captopril (synthetic ACE inhibitor and antihypertensive drug) [Wijesekara 2010]; chitooligosaccharide derivatives (i.e. COS, chitosan derivatives, polycationic polymers comprised principally of glucosamine units, generated via either chemical or enzymatic hydrolysis of chitosan. ACE inhibitory activity of hetero-COS, derived from crab chitin, is dependent on the degree of deacetylation of chitosan) [Wijesekara 2010]; dieckol (deribed from Ecklonia stolonifera) [Wijesekara 2010]; eckol (derived from Ecklonia stolonifera) [Wijesekara 2010]; enalapril (synthetic ACE inhibitor and antihypertensive drug) [Wijesekara 2010]; lisinopril (synthetic ACE inhibitor and antihypertensive drug) [Wijesekara 2010]; nutrient sources of ACE inhibitory peptides derived from marine organisms, enzymes used for hydrolysis, and IC50 values, overview. Tryptophan, tyrosine, proline or phenylalanine at the C-terminal and branched-chain aliphatic amino acids at the N-terminal is suitable for peptides to act as competitive inhibitors by binding with ACE, some peptides also show a non-competitive mechanism. Hydrophobicity of the N-terminus, which is one of the common features of ACE inhibitory peptides, may contribute to the inhibitory activity. The peptides exhibit antihypertensive activity in vivo rather than in vitro. Polyphenolic compounds inhibit ACE activity through sequestration of the enzyme metal factor, Zn2+ ion [Wijesekara 2010]; phlorofucofuroeckol A (derived from Ecklonia stolonifera) [Wijesekara 2010]; phlorotannins (e.g. from Ahnfeltiopsis flabelliformis, Ecklonia cava, Ecklonia stolonifera, Pelvetia siliqousa, and Undaria pinnatifida, phenolic compounds formed by the polymerization of phloroglucinol or defined as 1,3,5-trihydroxybenzene monomer units and biosynthesized through the acetate-malonate pathway. They are highly hydrophilic components with a wide range of molecular sizes ranging between 126-650 kDa. A closed ring dibenzo-1,4-dioxin moiety may be crucial for ACE inhibitory effects) [Wijesekara 2010]; fosinopril (causes a significant decrease in plasminogen activator inhibitor 1, PAI-1, levels, probably by aldosterone escape) [Tiryaki 2010]; captopril (the ACE inhibitor shows best renoprotective effect in patients with renal disease) [Kolesnyk 2010]; antiproteinuric and renoprotective effects of ACE inhibitors, ACEi, overview [Kolesnyk 2010]; ramipril (the ACE inhibitor is associated with a major reduction of proteinuria, slower GFR decline and risk of doubling serum creatinine or progression to end-stage renal disease in patients with nondiabetic kidney disease) [Kolesnyk 2010]
Inhibitors (-) in Homo sapiens: enalapril (i.e. (2S)-1-[(2S)-2-[(2S)-1-ethoxy-1-oxo-4-phenylbutan-2-yl]aminopropanoyl]pyrrolidine-2-carboxylic acid) [Jimsheena 2010]; Ile-Glu-Pro (molecular docking analysis at the active site of testis ACE, overview) [Jimsheena 2010]; Ile-Glu-Trp [Jimsheena 2010]; Ile-Glu-Tyr (molecular docking analysis at the active site of testis ACE, overview) [Jimsheena 2010]; Ile-Lys-Pro (a potent competitive inhibitor, molecular docking analysis at the active site of testis ACE, overview) [Jimsheena 2010]; Ile-Lys-Trp (molecular docking analysis at the active site of testis ACE, overview) [Jimsheena 2010]; Ile-Lys-Tyr (molecular docking analysis at the active site of testis ACE, overview) [Jimsheena 2010]; lisinopril (i.e. N2-[(1S)-1-carboxy-3-phenylpropyl]-L-lysyl-L-proline, molecular docking analysis at the active site of testis ACE, PDB ID 1086, overview) [Jimsheena 2010]; inhibitory potencies of tripeptides derived from arachin, the major storage globulin of peanut, Arachis hypogaea variety TMV-2, sequence analysis, overview. Active site biniding and the degree of inhibition by the peptides correlates with the coordination distance between the catalytic Zn2+ and the carbonyl oxygen of the peptide bond between the amino-terminal and middle residue [Jimsheena 2010]; use of ACE inhibitor is associated with a significant decrease in long-term mortality and cardiovascular events in the patients with diastolic heart failure [Wu 2010]; monoclonal antibosies mAbs 9B9 and 3G8 prevent ACE dimerization in vitro in reverse micelles, and only mAb 3G8 inhibits ACE shedding from the cell surface [Gordon 2010]; (2R)-2-((3-[hydroxyl (2-phenyl-(1R)-1-([(benzyloxy) carbonyl]-amino)ethyl)phosphinyl]-2-[(3-phenylisoxazol-5-yl)methyl]-1-oxopropyl)amino)-3-(4-hydroxy-phenyl) propanoic acid [Masuyer 2014]; (2S)-2-((3-[hydroxyl (2-phenyl-(1R)-1-([(benzyloxy) carbonyl]-amino)ethyl)phosphinyl]-2-[(3-phenylisoxazol-5-yl)methyl]-1-oxopropyl)amino)-3-(4-hydroxy-phenyl) propanoic acid [Masuyer 2014]; Ala-Leu-Pro-His-Ala [Darewicz 2014]; Ile-Trp [Darewicz 2014]; Ile-Trp-His-His-Thr [Darewicz 2014]; Thr-Val-Tyr [Darewicz 2014]; Tyr-Ala-Leu-Pro-His-Ala [Darewicz 2014]; Val-Phe-Pro-Ser [Darewicz 2014]; Val-Thr-Val-Asn-Pro-Tyr-Lys-Trp-Leu-Pro [Darewicz 2014]; Val-Trp [Darewicz 2014]; [CB-TE2A]1--lisinopril [Hocharoen 2013]; [Co-DOTA]1--lisinopril [Hocharoen 2013]; [Co-EDTA]1--lisinopril [Hocharoen 2013]; [Co-GGH]0-lisinopril [Hocharoen 2013]; [Co-NTA]0-lisinopril [Hocharoen 2013]
Inhibitors (-) in Homo sapiens: [Cu-CB-TE2A]1+-lisinopril [Hocharoen 2013]; [Cu-DOTA]1--lisinopril [Hocharoen 2013]; [Cu-EDTA]1--lisinopril [Hocharoen 2013]; [Cu-GGH]0-lisinopril [Hocharoen 2013]; [Cu-NTA]0-lisinopril [Hocharoen 2013]; [DOTA]1--lisinopril [Hocharoen 2013]; [EDTA]3-lisinopril [Hocharoen 2013]; [Fe-CB-TE2A]2+-lisinopril [Hocharoen 2013]; [Fe-DOTA]0-lisinopril [Hocharoen 2013]; [Fe-EDTA]0-lisinopril [Hocharoen 2013]; [Fe-NTA]1+-lisinopril [Hocharoen 2013]; [GGH]1+-lisinopril [Hocharoen 2013]; [Ni-CB-TE2A]1+-lisinopril [Hocharoen 2013]; [Ni-DOTA]1--lisinopril [Hocharoen 2013]; [Ni-EDTA]1--lisinopril [Hocharoen 2013]; [Ni-GGH]0-lisinopril [Hocharoen 2013]; [Ni-NTA]0-lisinopril [Hocharoen 2013]; [NTA]2-lisinopril [Hocharoen 2013]; angiotensin II (angiotensin II shows selective competitive inhibition of the carboxy-terminal domain of human somatic ACE) [Masuyer 2012]; bradykinin potentiating peptide b (interaction with sACE in a Zn-dependent manner) [Masuyer 2012]; whole horse gram flour (HGH), from seeds of Macrotyloma uniflorum, has ACE inhibitory potency, 77% inhibition, the highest ACE inhibitory activity is demonstrated by DH40 hydrolysate, increase in inhibition capacity as degree of hydrolysis progresses [Bhaskar 2019]; inhibition of ACE activity with anti-catalytic anti-ACE monoclonal antibodies, development and inhibition analysis with enzyme from different tissues, overview [Kryukova 2015]
Ki in Homo sapiens: 0.000009 mM for captopril (pH 8.0, 37°C, N-domain, hydrolysis of o-aminobenzoyl-SDK-(dinitrophenyl)-P-OH) [Araujo 2000]; 0.00001 mM for captopril (pH 8.0, 37°C, wild-type enzyme, hydrolysis of o-aminobenzoyl-SDK-(dinitrophenyl)-P-OH) [Araujo 2000]; 0.000016 mM for captopril (pH 8.0, 37°C, C-domain, hydrolysis of o-aminobenzoyl-FRK-(dinitrophenyl)-P-OH) [Araujo 2000]; 0.000025 mM for captopril (pH 8.0, 37°C, N-domain, hydrolysis of o-aminobenzoyl-FRK-(dinitrophenyl)-P-OH) [Araujo 2000]; 0.000046 mM for captopril (pH 8.0, 37°C, wild-type enzyme, hydrolysis of o-aminobenzoyl-FRK-(dinitrophenyl)-P-OH) [Araujo 2000]; 0.000191 mM for captopril (pH 8.0, 37°C, C-domain, hydrolysis of o-aminobenzoyl-SDK-(dinitrophenyl)-P-OH) [Araujo 2000]; 0.000001 mM for pGlu-Trp-Pro-Arg-Pro-Gln-Ile-Pro-Pro (pH 6.8, 25°C, reaction with (7-methoxycoumarin-2-acetic acid)-Ala-Ser-Asp-Lys-(N3-(2,4-dinitrophenyl)-L-2,3-diaminopropyl), C-domain) [Cotton 2002]; 0.000001 mM for pGlu-Trp-Pro-Arg-Pro-Gln-Ile-Pro-Pro (pH 6.8, 25°C, reaction with (7-methoxycoumarin-2-acetic acid)-Ser-Asp-Lys-(N3-(2,4-dinitrophenyl)-L-2,3-diaminopropyl), C-domain) [Cotton 2002]; 0.0000015 mM for pGlu-Asn-Trp-Pro-His-Pro-Gln-Ile-Pro-Pro (pH 6.8, 25°C, reaction with (7-methoxycoumarin-2-acetic acid)-Ala-Ser-Asp-Lys-(N3-(2,4-dinitrophenyl)-L-2,3-diaminopropyl), C-domain) [Cotton 2002]; 0.0000015 mM for pGlu-Asn-Trp-Pro-His-Pro-Gln-Ile-Pro-Pro (pH 6.8, 25°C, reaction with (7-methoxycoumarin-2-acetic acid)-Ser-Asp-Lys-(N3-(2,4-dinitrophenyl)-L-2,3-diaminopropyl), C-domain) [Cotton 2002]; 0.000007 mM for RXP407 (pH 6.8, 25°C, reaction with (7-methoxycoumarin-2-acetic acid)-Ala-Ser-Asp-Lys-(N3-(2,4-dinitrophenyl)-L-2,3-diaminopropyl), N-domain) [Cotton 2002]; 0.000007 mM for RXP407 (pH 6.8, 25°C, reaction with (7-methoxycoumarin-2-acetic acid)-Ser-Asp-Lys-(N3-(2,4-dinitrophenyl)-L-2,3-diaminopropyl), N-domain) [Cotton 2002]; 0.00003 mM for pGlu-Gly-Leu-Pro-Pro-Arg-Pro-Lys-Ile-Pro-Pro (pH 6.8, 25°C, reaction with (7-methoxycoumarin-2-acetic acid)-Ala-Ser-Asp-Lys-(N3-(2,4-dinitrophenyl)-L-2,3-diaminopropyl), C-domain) [Cotton 2002]; 0.00003 mM for pGlu-Gly-Leu-Pro-Pro-Arg-Pro-Lys-Ile-Pro-Pro (pH 6.8, 25°C, reaction with (7-methoxycoumarin-2-acetic acid)-Ser-Asp-Lys-(N3-(2,4-dinitrophenyl)-L-2,3-diaminopropyl), C-domain) [Cotton 2002]; 0.00008 mM for pGlu-Gly-Leu-Pro-Pro-Gly-Pro-Pro-Ile-Pro-Pro (pH 6.8, 25°C, reaction with (7-methoxycoumarin-2-acetic acid)-Ala-Ser-Asp-Lys-(N3-(2,4-dinitrophenyl)-L-2,3-diaminopropyl), C-domain) [Cotton 2002]
Ki in Homo sapiens: 0.00008 mM for pGlu-Gly-Leu-Pro-Pro-Gly-Pro-Pro-Ile-Pro-Pro (pH 6.8, 25°C, reaction with (7-methoxycoumarin-2-acetic acid)-Ala-Ser-Asp-Lys-(N3-(2,4-dinitrophenyl)-L-2,3-diaminopropyl), N-domain) [Cotton 2002]; 0.00008 mM for pGlu-Gly-Leu-Pro-Pro-Gly-Pro-Pro-Ile-Pro-Pro (pH 6.8, 25°C, reaction with (7-methoxycoumarin-2-acetic acid)-Ser-Asp-Lys-(N3-(2,4-dinitrophenyl)-L-2,3-diaminopropyl), C-domain) [Cotton 2002]; 0.00008 mM for pGlu-Gly-Leu-Pro-Pro-Gly-Pro-Pro-Ile-Pro-Pro (pH 6.8, 25°C, reaction with (7-methoxycoumarin-2-acetic acid)-Ser-Asp-Lys-(N3-(2,4-dinitrophenyl)-L-2,3-diaminopropyl), N-domain) [Cotton 2002]; 0.0001 mM for pGlu-Trp-Pro-Arg-Pro-Gln-Ile-Pro-Pro (pH 6.8, 25°C, reaction with (7-methoxycoumarin-2-acetic acid)-Ala-Ser-Asp-Lys-(N3-(2,4-dinitrophenyl)-L-2,3-diaminopropyl), N-domain) [Cotton 2002]; 0.0001 mM for pGlu-Trp-Pro-Arg-Pro-Gln-Ile-Pro-Pro (pH 6.8, 25°C, reaction with (7-methoxycoumarin-2-acetic acid)-Ser-Asp-Lys-(N3-(2,4-dinitrophenyl)-L-2,3-diaminopropyl), N-domain) [Cotton 2002]; 0.0002 mM for pGlu-Asn-Trp-Pro-His-Pro-Gln-Ile-Pro-Pro (pH 6.8, 25°C, reaction with (7-methoxycoumarin-2-acetic acid)-Ala-Ser-Asp-Lys-(N3-(2,4-dinitrophenyl)-L-2,3-diaminopropyl), N-domain) [Cotton 2002]; 0.0002 mM for pGlu-Asn-Trp-Pro-His-Pro-Gln-Ile-Pro-Pro (pH 6.8, 25°C, reaction with (7-methoxycoumarin-2-acetic acid)-Ser-Asp-Lys-(N3-(2,4-dinitrophenyl)-L-2,3-diaminopropyl), N-domain) [Cotton 2002]; 0.001 mM for RXP407 (pH 6.8, 25°C, reaction with (7-methoxycoumarin-2-acetic acid)-Ala-Ser-Asp-Lys-(N3-(2,4-dinitrophenyl)-L-2,3-diaminopropyl), C-domain) [Cotton 2002]; 0.004 mM for RXP407 (pH 6.8, 25°C, reaction with (7-methoxycoumarin-2-acetic acid)-Ser-Asp-Lys-(N3-(2,4-dinitrophenyl)-L-2,3-diaminopropyl), C-domain) [Cotton 2002]; 0.008 mM for pGlu-Gly-Leu-Pro-Pro-Arg-Pro-Lys-Ile-Pro-Pro (pH 6.8, 25°C, reaction with (7-methoxycoumarin-2-acetic acid)-Ser-Asp-Lys-(N3-(2,4-dinitrophenyl)-L-2,3-diaminopropyl), N-domain) [Cotton 2002]; 0.01 mM for pGlu-Gly-Leu-Pro-Pro-Arg-Pro-Lys-Ile-Pro-Pro (pH 6.8, 25°C, reaction with (7-methoxycoumarin-2-acetic acid)-Ala-Ser-Asp-Lys-(N3-(2,4-dinitrophenyl)-L-2,3-diaminopropyl), N-domain) [Cotton 2002]; 0.000003 mM for (pE)WPRPQIPP (37°C, pH 7.0, full-length mutant containing only a functional C-domain catalytic site) [Farias 2006]; 0.00001 mM for (pE)WPRPQIPP (37°C, pH 7.0, enzyme from testis) [Farias 2006]; 0.00003 mM for (pE)WPRPQIPP (37°C, pH 7.0, recombinant wild-type enzyme) [Farias 2006]; 0.0001 mM for (pE)WPRPQIPP (37°C, pH 7.0, full-length mutant containing only a functional N-domain catalytic site) [Farias 2006]
Ki in Homo sapiens: 0.0003 mM for LRPARPTSPPA (37°C, pH 7.0, enzyme from testis) [Farias 2006]; 0.0004 mM for (pE)KWAP (37°C, pH 7.0, recombinant wild-type enzyme) [Farias 2006]; 0.0006 mM for (pE)KWAP (37°C, pH 7.0, full-length mutant containing only a functional N-domain catalytic site) [Farias 2006]; 0.0007 mM for (pE)KWAP (37°C, pH 7.0, full-length mutant containing only a functional C-domain catalytic site) [Farias 2006]; 0.0008 mM for LRPARPTSPP (37°C, pH 7.0, enzyme from testis) [Farias 2006]; 0.0008 mM for YVHLRPARPTSPP (37°C, pH 7.0, enzyme from testis) [Farias 2006]; 0.0008 mM for (pE)KWAP (37°C, pH 7.0, enzyme from testis) [Farias 2006]; 0.0009 mM for RPARPTSPP (37°C, pH 7.0, full-length mutant containing only a functional C-domain catalytic site) [Farias 2006]; 0.001 mM for RPARPTSPP (37°C, pH 7.0, enzyme from testis) [Farias 2006]; 0.0015 mM for PARPTSPP (37°C, pH 7.0, enzyme from testis) [Farias 2006]; 0.002 mM for YVHLRPARPTSPP (37°C, pH 7.0, full-length mutant containing only a functional C-domain catalytic site) [Farias 2006]; 0.0021 mM for PARPTSPP (37°C, pH 7.0, full-length mutant containing only a functional C-domain catalytic site) [Farias 2006]; 0.0024 mM for SSYVHLRPARPTSPP (37°C, pH 7.0, enzyme from testis) [Farias 2006]; 0.0026 mM for LRPARPTSPP (37°C, pH 7.0, recombinant wild-type enzyme) [Farias 2006]; 0.0031 mM for SSYVHLRPARPTSPP (37°C, pH 7.0, full-length mutant containing only a functional C-domain catalytic site) [Farias 2006]; 0.0032 mM for LRPARPTSPP (37°C, pH 7.0, full-length mutant containing only a functional C-domain catalytic site) [Farias 2006]; 0.0046 mM for LRPARPTSPPA (37°C, pH 7.0, full-length mutant containing only a functional C-domain catalytic site) [Farias 2006]; 0.005 mM for Ser-Pro-Pro (37°C, pH 7.0, enzyme from testis) [Farias 2006]; 0.0053 mM for PARPTSPP (37°C, pH 7.0, recombinant wild-type enzyme) [Farias 2006]; 0.0058 mM for YVHLRPARPTSPP (37°C, pH 7.0, recombinant wild-type enzyme) [Farias 2006]; 0.0068 mM for RPARPTSPP (37°C, pH 7.0, recombinant wild-type enzyme) [Farias 2006]; 0.0069 mM for Ser-Pro-Pro (37°C, pH 7.0, recombinant wild-type enzyme) [Farias 2006]; 0.0077 mM for SSYVHLRPARPTSPP (37°C, pH 7.0, recombinant wild-type enzyme) [Farias 2006]; 0.01 mM for YVHLRPARPTSPP (37°C, pH 7.0, full-length mutant containing only a functional N-domain catalytic site) [Farias 2006]; 0.012 mM for LRPARPTSPPA (37°C, pH 7.0, full-length mutant containing only a functional N-domain catalytic site) [Farias 2006]
Ki in Homo sapiens: 0.013 mM for Ser-Pro-Pro (37°C, pH 7.0, full-length mutant containing only a functional N-domain catalytic site) [Farias 2006]; 0.017 mM for LRPARPTSPP (37°C, pH 7.0, full-length mutant containing only a functional N-domain catalytic site) [Farias 2006]; 0.017 mM for LRPARPTSPPA (37°C, pH 7.0, recombinant wild-type enzyme) [Farias 2006]; 0.019 mM for Ser-Pro-Pro (37°C, pH 7.0, full-length mutant containing only a functional C-domain catalytic site) [Farias 2006]; 0.023 mM for RPARPTSPP (37°C, pH 7.0, full-length mutant containing only a functional N-domain catalytic site) [Farias 2006]; 0.049 mM for PARPTSPP (37°C, pH 7.0, full-length mutant containing only a functional N-domain catalytic site) [Farias 2006]; 0.2 mM for SSYVHLRPARPTSPP (37°C, pH 7.0, full-length mutant containing only a functional N-domain catalytic site) [Farias 2006]; 0.00000027 mM for lisinopril [Sturrock 2004]; 0.00000996 mM for lisinopril [Lam 2007]; 0.000086 mM for captopril [Lam 2007]; 0.000051 mM for lisinopril (inhibition of C-domain) [Redelinghuys 2006]; 0.0001315 mM for lisinopril (inhibition of N-domain) [Redelinghuys 2006]; 0.0008 mM for N-[(5S)-4-oxo-6-phenyl-5-[(phenylcarbonyl)amino]hexanoyl]-L-tryptophan (inhibition of C-domain) [Redelinghuys 2006]; 0.0018 mM for 1-[(5S)-4-oxo-6-phenyl-5-[(phenylcarbonyl)amino]hexanoyl]-L-proline (inhibition of C-domain) [Redelinghuys 2006]; 0.0133 mM for N-[(5S)-5-[(tert-butoxycarbonyl)amino]-4-oxo-6-phenylhexanoyl]-L-tryptophan (inhibition of N-domain) [Redelinghuys 2006]; 0.0237 mM for N-[(5S)-4-oxo-6-phenyl-5-[(phenylcarbonyl)amino]hexanoyl]-L-phenylalanine (inhibition of C-domain) [Redelinghuys 2006]; 0.0336 mM for 1-[(5S)-5-[(tert-butoxycarbonyl)amino]-4-oxo-6-phenylhexanoyl]-L-proline (inhibition of N-domain) [Redelinghuys 2006]; 0.043 mM for N-[(5S)-5-[(tert-butoxycarbonyl)amino]-4-oxo-6-phenylhexanoyl]-L-phenylalanine (inhibition of N-domain) [Redelinghuys 2006]; 0.0452 mM for 1-[(5S)-4-oxo-6-phenyl-5-[(phenylcarbonyl)amino]hexanoyl]-L-proline (inhibition of N-domain) [Redelinghuys 2006]; 0.0843 mM for N-[(5S)-4-oxo-6-phenyl-5-[(phenylcarbonyl)amino]hexanoyl]-L-phenylalanine (inhibition of N-domain) [Redelinghuys 2006]; 0.1435 mM for 1-[(5S)-5-[(tert-butoxycarbonyl)amino]-4-oxo-6-phenylhexanoyl]-L-proline (inhibition of C-domain) [Redelinghuys 2006]; 0.1957 mM for N-[(5S)-4-oxo-6-phenyl-5-[(phenylcarbonyl)amino]hexanoyl]-L-tryptophan (inhibition of N-domain) [Redelinghuys 2006]; 0.3129 mM for N-[(5S)-5-[(tert-butoxycarbonyl)amino]-4-oxo-6-phenylhexanoyl]-L-phenylalanine (inhibition of C-domain) [Redelinghuys 2006]
Ki in Homo sapiens: 0.3813 mM for N-[(5S)-5-[(tert-butoxycarbonyl)amino]-4-oxo-6-phenylhexanoyl]-L-tryptophan (inhibition of C-domain) [Redelinghuys 2006]; 0.0000009 mM for N-[(2S)-3-methyl-2-sulfanylpentanoyl]-2-phenoxy-L-phenylalanine (pH 7.5, angiotensin-converting enzyme 2) [Deaton 2008a]; 0.0000013 mM for (2S)-3-(4-hydroxyphenyl)-2-[[(2S)-2-mercapto-3-methylpentanoyl]amino]propanoic acid (pH 7.5, angiotensin-converting enzyme 2) [Deaton 2008a]; 0.0000015 mM for (2S)-3-biphenyl-4-yl-2-[[(2S)-3-methyl-2-sulfanylpentanoyl]amino]propanoic acid (pH 7.5, angiotensin-converting enzyme 2) [Deaton 2008a]; 0.0000015 mM for (2S)-2-[[(2S)-2-mercapto-3-methylpentanoyl]amino]-3-phenylpropanoic acid (pH 7.5, angiotensin-converting enzyme 2) [Deaton 2008a]; 0.000002 mM for O-(2,4-difluorobenzyl)-N-[(2S)-3-methyl-2-sulfanylpentanoyl]-L-tyrosine (pH 7.5, angiotensin-converting enzyme 2) [Deaton 2008a]; 0.0000022 mM for (2S)-3-biphenyl-3-yl-2-[[(2S)-3-methyl-2-sulfanylpentanoyl]amino]propanoic acid (pH 7.5, angiotensin-converting enzyme 2) [Deaton 2008a]; 0.0000022 mM for N-[(2S)-3-methyl-2-sulfanylpentanoyl]-O-phenyl-L-tyrosine (pH 7.5, angiotensin-converting enzyme 2) [Deaton 2008a]; 0.0000022 mM for (2S)-2-[[(2S)-2-mercapto-3-methylpentanoyl]amino]-3-(1-naphthyl)propanoic acid (pH 7.5, angiotensin-converting enzyme 2) [Deaton 2008a]; 0.0000024 mM for (2S)-2-[[(2S)-2-mercapto-3-methylpentanoyl]amino]-3-(2-naphthyl)propanoic acid (pH 7.5, angiotensin-converting enzyme 2) [Deaton 2008a]; 0.0000024 mM for 3-(benzyloxy)-N-[(2S)-3-methyl-2-sulfanylpentanoyl]-L-phenylalanine (pH 7.5, angiotensin-converting enzyme 2) [Deaton 2008a]; 0.0000025 mM for O-(4-fluorobenzyl)-N-[(2S)-3-methyl-2-sulfanylpentanoyl]-L-tyrosine (pH 7.5, angiotensin-converting enzyme 2) [Deaton 2008a]; 0.0000027 mM for O-benzyl-N-[(2S)-3-methyl-2-sulfanylpentanoyl]-L-tyrosine (pH 7.5, angiotensin-converting enzyme 2) [Deaton 2008a]; 0.0000058 mM for N-[(2S)-3-methyl-2-sulfanylpentanoyl]-3-phenoxy-L-phenylalanine (pH 7.5, angiotensin-converting enzyme 2) [Deaton 2008a]; 0.000006 mM for 2-(benzyloxy)-N-[(2S)-3-methyl-2-sulfanylpentanoyl]-L-phenylalanine (pH 7.5, angiotensin-converting enzyme 2) [Deaton 2008a]; 0.0000085 mM for O-(3,4-difluorobenzyl)-N-[(2S)-3-methyl-2-sulfanylpentanoyl]-L-tyrosine (pH 7.5, angiotensin-converting enzyme 2) [Deaton 2008a]; 0.000014 mM for (2S)-2-[[(2S)-2-mercapto-3-methylpentanoyl]amino]propanoic acid (pH 7.5, angiotensin-converting enzyme 2) [Deaton 2008a]; 0.000035 mM for N-[(2S)-3-methyl-2-sulfanylpentanoyl]-O-[4-(trifluoromethyl)benzyl]-L-tyrosine (pH 7.5, angiotensin-converting enzyme 2) [Deaton 2008a]
Ki in Homo sapiens: 0.000037 mM for (2S)-3-biphenyl-2-yl-2-[[(2S)-3-methyl-2-sulfanylpentanoyl]amino]propanoic acid (pH 7.5, angiotensin-converting enzyme 2) [Deaton 2008a]; 0.000084 mM for O-[3,5-bis(trifluoromethyl)benzyl]-N-[(2S)-3-methyl-2-sulfanylpentanoyl]-L-tyrosine (pH 7.5, angiotensin-converting enzyme 2) [Deaton 2008a]; 0.00009 mM for [[(2S)-2-mercapto-3-methylpentanoyl]amino]acetic acid (pH 7.5, angiotensin-converting enzyme 2) [Deaton 2008a]; 0.00018 mM for (2S)-2-[[(2S)-2-mercapto-3-methylpentanoyl]amino]propanoic acid (pH 7.5, angiotensin-converting enzyme) [Deaton 2008a]; 0.00025 mM for N-[(2S)-3-methyl-2-sulfanylpentanoyl]-O-phenyl-L-tyrosine (pH 7.5, angiotensin-converting enzyme) [Deaton 2008a]; 0.00025 mM for [[(2S)-2-mercapto-3-methylpentanoyl]amino]acetic acid (pH 7.5, angiotensin-converting enzyme) [Deaton 2008a]; 0.00031 mM for (2S)-2-[[(2S)-2-mercapto-3-methylpentanoyl]amino]-3-(2-naphthyl)propanoic acid (pH 7.5, angiotensin-converting enzyme) [Deaton 2008a]; 0.00041 mM for (2S)-3-(4-hydroxyphenyl)-2-[[(2S)-2-mercapto-3-methylpentanoyl]amino]propanoic acid (pH 7.5, angiotensin-converting enzyme) [Deaton 2008a]; 0.00049 mM for (2S)-3-biphenyl-4-yl-2-[[(2S)-3-methyl-2-sulfanylpentanoyl]amino]propanoic acid (pH 7.5, angiotensin-converting enzyme) [Deaton 2008a]; 0.00057 mM for O-benzyl-N-[(2S)-3-methyl-2-sulfanylpentanoyl]-L-tyrosine (pH 7.5, angiotensin-converting enzyme) [Deaton 2008a]; 0.00057 mM for (2S)-2-[[(2S)-2-mercapto-3-methylpentanoyl]amino]-3-phenylpropanoic acid (pH 7.5, angiotensin-converting enzyme) [Deaton 2008a]; 0.00075 mM for 3-(benzyloxy)-N-[(2S)-3-methyl-2-sulfanylpentanoyl]-L-phenylalanine (pH 7.5, angiotensin-converting enzyme) [Deaton 2008a]; 0.00077 mM for 2-(benzyloxy)-N-[(2S)-3-methyl-2-sulfanylpentanoyl]-L-phenylalanine (pH, angiotensin-converting enzyme) [Deaton 2008a]; 0.00095 mM for O-(2,4-difluorobenzyl)-N-[(2S)-3-methyl-2-sulfanylpentanoyl]-L-tyrosine (pH 7.5, angiotensin-converting enzyme) [Deaton 2008a]; 0.001 mM for (2S)-3-biphenyl-3-yl-2-[[(2S)-3-methyl-2-sulfanylpentanoyl]amino]propanoic acid (pH 7.5, angiotensin-converting enzyme) [Deaton 2008a]; 0.0011 mM for N-[(2S)-3-methyl-2-sulfanylpentanoyl]-3-phenoxy-L-phenylalanine (pH 7.5, angiotensin-converting enzyme) [Deaton 2008a]; 0.0018 mM for O-(3,4-difluorobenzyl)-N-[(2S)-3-methyl-2-sulfanylpentanoyl]-L-tyrosine (pH 7.5, angiotensin-converting enzyme) [Deaton 2008a]; 0.0018 mM for (2S)-2-[[(2S)-2-mercapto-3-methylpentanoyl]amino]-3-(1-naphthyl)propanoic acid (pH 7.5, angiotensin-converting enzyme) [Deaton 2008a]

References:
[Araujo 2000] Araujo, M.C.; Melo, R.L.; Cesari, M.H.; Juliano, M.A.; Juliano, L.; Carmona, A.K. Peptidase specificity characterization of C- and N-terminal catalytic sites of angiotensin I-converting enzyme (2000), Biochemistry, 39, 8519-8525.
[Cotton 2002] Cotton, J.; Hayashi, M.A.F.; Cuniasse, P.; Vazeux, G.; Ianzer, D.; De Camargo, A.C.M.; Dive, V. Selective inhibition of the C-domain of angiotensin I converting enzyme by bradykinin potentiating peptides (2002), Biochemistry, 41, 6065-6071.
[Farias 2006] Farias, S.L.; Sabatini, R.A.; Sampaio, T.C.; Hirata, I.Y.; Cezari, M.H.; Juliano, M.A.; Sturrock, E.D.; Carmona, A.K.; Juliano, L. Angiotensin I-converting enzyme inhibitor peptides derived from the endostatin-containing NC1 fragment of human collagen XVIII (2006), Biol. Chem., 387, 611-616.
[Sturrock 2004] Sturrock, E.D.; Natesh, R.; van Rooyen, J.M.; Acharya, K.R. Structure of angiotensin I-converting enzyme (2004), Cell. Mol. Life Sci., 61, 2677-2686.
[Lam 2007] Lam, L.H.; Shimamura, T.; Sakaguchi, K.; Noguchi, K.; Ishiyama, M.; Fujimura, Y.; Ukeda, H. Assay of angiotensin I-converting enzyme-inhibiting activity based on the detection of 3-hydroxybutyric acid (2007), Anal. Biochem., 364, 104-111.
[Redelinghuys 2006] Redelinghuys, P.; Nchinda, A.T.; Chibale, K.; Sturrock, E.D. Novel ketomethylene inhibitors of angiotensin I-converting enzyme (ACE): inhibition and molecular modelling (2006), Biol. Chem., 387, 461-466.
[Deaton 2008a] Deaton, D.N.; Graham, K.P.; Gross, J.W.; Miller, A.B. Thiol-based angiotensin-converting enzyme 2 inhibitors: P1 modifications for the exploration of the S1 subsite (2008), Bioorg. Med. Chem. Lett., 18, 1681-1687.
[Erdoes 2010] Erdoes, E.G.; Tan, F.; Skidgel, R.A. Angiotensin I-converting enzyme inhibitors are allosteric enhancers of kinin B1 and B2 receptor function (2010), Hypertension, 55, 214-220.
[Yeo 2010] Yeo, S.K.; Liong, M.T. Angiotensin I-converting enzyme inhibitory activity and bioconversion of isoflavones by probiotics in soymilk supplemented with prebiotics (2010), Int. J. Food Sci. Nutr., 61, 161-181.
[Adarkwah 2010] Adarkwah, C.C.; Gandjour, A. Cost-effectiveness of angiotensin-converting enzyme inhibitors and angiotensin II receptor blockers in newly diagnosed type 2 diabetes in Germany (2010), Int. J. Technol. Assess. Health Care, 26, 62-70.
[Guang 2009b] Guang, C.; Phillips, R.D. Plant food-derived angiotensin I converting enzyme inhibitory peptides (2009), J. Agric. Food Chem., 57, 5113-5120.
[Nogata 2009] Nogata, Y.; Nagamine, T.; Yanaka, M.; Ohta, H. Angiotensin I converting enzyme inhibitory peptides produced by autolysis reactions from wheat bran (2009), J. Agric. Food Chem., 57, 6618-6622.
[Escudero 2010] Escudero, E.; Sentandreu, M.A.; Arihara, K.; Toldra, F. Angiotensin I-converting enzyme inhibitory peptides generated from in vitro gastrointestinal digestion of pork meat (2010), J. Agric. Food Chem., 58, 2895-2901.
[Balti 2010] Balti, R.; Nedjar-Arroume, N.; Adje, E.Y.; Guillochon, D.; Nasri, M. Analysis of novel angiotensin I-converting enzyme inhibitory peptides from enzymatic hydrolysates of cuttlefish (Sepia officinalis) muscle proteins (2010), J. Agric. Food Chem., 58, 3840-3846.
[Udenigwe 2010] Udenigwe, C.C.; Aluko, R.E. Antioxidant and angiotensin converting enzyme-inhibitory properties of a flaxseed protein-derived high Fischer ratio peptide mixture (2010), J. Agric. Food Chem., 58, 4762-4768.
[Wang 2010] Wang, S.R.; Chen, C.; Xiong, M.J.; Wu, L.P.; Ye, L.M. Quantitative retention-activity relationship models of angiotensin converting enzyme inhibitors using biopartitioning micellar chromatography (2010), J. Chromatogr. Sci., 48, 134-139.
[Kim 2009a] Kim, T.B.; Oh, S.Y.; Park, H.K.; Jeon, S.G.; Chang, Y.S.; Lee, K.Y.; Cho, Y.S.; Chae, I.H.; Kim, Y.K.; Cho, S.H.; Moon, H.B.; Min, K.U.; Kim, Y.Y. Polymorphisms in the neurokinin-2 receptor gene are associated with angiotensin-converting enzyme inhibitor-induced cough (2009), J. Clin. Pharm. Ther., 34, 457-464.
[Jullien 2010] Jullien, N.; Makritis, A.; Georgiadis, D.; Beau, F.; Yiotakis, A.; Dive, V. Phosphinic tripeptides as dual angiotensin-converting enzyme C-domain and endothelin-converting enzyme-1 inhibitors (2010), J. Med. Chem., 53, 208-220.
[Wijesekara 2010] Wijesekara, I.; Kim, S.K. Angiotensin-I-converting enzyme (ACE) inhibitors from marine resources: prospects in the pharmaceutical industry (2010), Mar. Drugs, 8, 1080-1093.
[Tiryaki 2010] Tiryaki, O.; Usalan, C.; Buyukhatipoglu, H. Effect of combined angiotensin-converting enzyme and aldosterone inhibition on plasma plasminogen activator inhibitor type 1 levels in chronic hypertensive patients (2010), Nephrology, 15, 211-215.
[Kolesnyk 2010] Kolesnyk, I.; Struijk, D.G.; Dekker, F.W.; Krediet, R.T. Effects of angiotensin-converting enzyme inhibitors and angiotensin II receptor blockers in patients with chronic kidney disease (2010), Neth. J. Med., 68, 15-23.
[Jimsheena 2010] Jimsheena, V.K.; Gowda, L.R. Arachin derived peptides as selective angiotensin I-converting enzyme (ACE) inhibitors: structure-activity relationship (2010), Peptides, 31, 1165-1176.
[Wu 2010] Wu, C.K.; Luo, J.L.; Tsai, C.T.; Huang, Y.T.; Cheng, C.L.; Lee, J.K.; Lin, L.Y.; Lin, J.W.; Hwang, J.J.; Chiang, F.T. Demonstrating the pharmacogenetic effects of angiotensin-converting enzyme inhibitors on long-term prognosis of diastolic heart failure (2010), Pharmacogenomics J., 10, 46-53.
[Gordon 2010] Gordon, K.; Balyasnikova, I.V.; Nesterovitch, A.B.; Schwartz, D.E.; Sturrock, E.D.; Danilov, S.M. Fine epitope mapping of monoclonal antibodies 9B9 and 3G8 to the N domain of angiotensin-converting enzyme (CD143) defines a region involved in regulating angiotensin-converting enzyme dimerization and shedding (2010), Tissue Antigens, 75, 136-150.
[Masuyer 2014] Masuyer, G.; Akif, M.; Czarny, B.; Beau, F.; Schwager, S.L.; Sturrock, E.D.; Isaac, R.E.; Dive, V.; Acharya, K.R. Crystal structures of highly specific phosphinic tripeptide enantiomers in complex with the angiotensin-I converting enzyme (2014), FEBS J., 281, 943-956.
[Darewicz 2014] Darewicz, M.; Borawska, J.; Vegarud, G.E.; Minkiewicz, P.; Iwaniak, A. Angiotensin I-converting enzyme (ACE) inhibitory activity and ACE inhibitory peptides of salmon (Salmo salar) protein hydrolysates obtained by human and porcine gastrointestinal enzymes (2014), Int. J. Mol. Sci., 15, 14077-14101.
[Hocharoen 2013] Hocharoen, L.; Joyner, J.C.; Cowan, J.A. N- versus C-domain selectivity of catalytic inactivation of human angiotensin converting enzyme by lisinopril-coupled transition metal chelates (2013), J. Med. Chem., 56, 9826-9836.
[Masuyer 2012] Masuyer, G.; Schwager, S.L.; Sturrock, E.D.; Isaac, R.E.; Acharya, K.R. Molecular recognition and regulation of human angiotensin-I converting enzyme (ACE) activity by natural inhibitory peptides (2012), Sci. Rep., 2, 717.
[Bhaskar 2019] Bhaskar, B.; Ananthanarayan, L.; Jamdar, S.N. Effect of enzymatic hydrolysis on the functional, antioxidant, and angiotensin I-converting enzyme (ACE) inhibitory properties of whole horse gram flour (2019), Food Sci. Biotechnol., 28, 43-52 .
[Kryukova 2015] Kryukova, O.V.; Tikhomirova, V.E.; Golukhova, E.Z.; Evdokimov, V.V.; Kalantarov, G.F.; Trakht, I.N.; Schwartz, D.E.; Dull, R.O.; Gusakov, A.V.; Uporov, I.V.; Kost, O.A.; Danilov, S.M. Tissue specificity of human angiotensin I-converting enzyme (2015), PLoS ONE, 10, e0143455 .